Complex: ESCRT-0 complex
Organism: Schizosaccharomyces pombe 972h-
Complex Portal accession: CPX-26631

The ESCRT machinery consists of ESCRT-0 (this complex), -I , -II , -III and -IV (VPS4 complex) and is required for the downregulation of cell-surface receptors and for the final membrane scission step during endocytosis. ESCRT-0 binds PI3P on endosomes and ubiquitinated cargo via VPS27, recruiting clathrin and sequestering ubiquitylated cargo in clathrin-coated microdomains. HSE1 recruits ESCRT-1 and initiates the multivesicular body (MVB) pathway.

Gene Ontology: ESCRT-0 complex (GO:0033565); ubiquitin-dependent protein catabolic process via the multivesicular body sorting pathway (GO:0043162); ubiquitin binding (GO:0043130)

Components:
- sst4 (Vacuolar protein sorting-associated protein 27, UniProt O13821)
- hse1 (Class E vacuolar protein-sorting machinery protein hse1, UniProt O74749)

Evidence: physical interaction evidence used in manual assertion (ECO:0000353); intact:EBI-67108180
References: PMID 17951524